TNIK (TRAF2 and NCK interacting kinase)
Signalling relations curated in SPIKE. Organism: Homo sapiens.

- Interacts with: CYCS (Y2H) [PMID 17145710]; EIF3M (Y2H) [PMID 17145710]; GOT1 (Y2H) [PMID 17145710]; MTHFD1 (Y2H) [PMID 17145710]; STRAP (Y2H) [PMID 17145710]; IMPDH2 (Y2H) [PMID 17145710]; EIF3H (Y2H) [PMID 17145710]; PPIH (Y2H) [PMID 17145710]; COPB2 (Y2H) [PMID 17145710]; LRRC59 (Y2H) [PMID 17145710]; DISC1 (Y2H) [PMID 17145710]; PSMD13 (Y2H) [PMID 17145710]; PSMD6 (Y2H) [PMID 17145710]; NANS (Y2H) [PMID 17145710]; TYMS (Y2H) [PMID 17145710]; CALM1 (Y2H) [PMID 17145710]; CACYBP (Y2H) [PMID 17145710]; PDCD5 (Y2H) [PMID 17145710]; HARS1 (Y2H) [PMID 17145710]; TEAD3 (Y2H) [PMID 17145710]; DST (Y2H) [PMID 17145710]; RRM1 (Y2H) [PMID 17145710]; PCBP3 (Y2H) [PMID 17145710]; MYT1L (Y2H) [PMID 17145710]; NEFM (Y2H) [PMID 17145710]
- Interacts with: ACAT1 (Y2H) [PMID 17145710]; ANXA2 (Y2H) [PMID 17145710]; PSMA2 (Y2H) [PMID 17145710]; RPN2 (Y2H) [PMID 17145710]; SF3B6 (Y2H) [PMID 17145710]; SNRPB2 (Y2H) [PMID 17145710]; AKAP9 (Y2H) [PMID 17145710]; WWC1 (Y2H) [PMID 17145710]; CNPY2 (Y2H) [PMID 17145710]; PSMA1 (Y2H) [PMID 17145710]; PDE4DIP (Y2H) [PMID 17145710]; PSMC1 (Y2H) [PMID 17145710]; SARS1 (Y2H) [PMID 17145710]; ANK2 (Y2H) [PMID 17145710]; MRPS16 (Y2H) [PMID 17145710]; ACAT2 (Y2H) [PMID 17145710]; RPS14 (Y2H) [PMID 17145710]; RUVBL2 (Y2H) [PMID 17145710]; RANBP1 (Y2H) [PMID 17145710]; PCBP1 (Y2H) [PMID 17145710]; SPTBN1 (Y2H) [PMID 17145710]; MRPL14 (Y2H) [PMID 17145710]; FSCN1 (Y2H) [PMID 17145710]; FKBP3 (Y2H) [PMID 17145710]; NUDC (Y2H) [PMID 17145710]
- Interacts with: DHCR7 (Y2H) [PMID 17145710]; PSMD1 (Y2H) [PMID 17145710]; ACTR2 (Y2H) [PMID 17145710]; GLRX3 (Y2H) [PMID 17145710]; RCC2 (Y2H) [PMID 17145710]; NCK1 [PMID 17474147]; PRMT1 (Y2H) [PMID 17145710]; SORD (Y2H) [PMID 17145710]; TBCA (Y2H) [PMID 17145710]; RCC1 (Y2H) [PMID 17145710]; TRIM2 (Y2H) [PMID 17145710]; NCOR2 (Y2H) [PMID 17145710]; PPP2R1A (Y2H) [PMID 17145710]; PSAT1 (Y2H) [PMID 17145710]; BCAP31 (Y2H) [PMID 17145710]; CMPK1 (Y2H) [PMID 17145710]; MAPK1 (Y2H) [PMID 17145710]; ECHS1 (Y2H) [PMID 17145710]; PPP1R13B (Y2H) [PMID 17145710]; ACP1 (Y2H) [PMID 17145710]; PCMT1 (Y2H) [PMID 17145710]; PRPSAP1 (Y2H) [PMID 17145710]; CBR1 (Y2H) [PMID 17145710]; CNKSR2 (Y2H) [PMID 17145710]; BUB3 (Y2H) [PMID 17145710]
- Interacts with: SRGAP3 (Y2H) [PMID 17145710]; DSTN (Y2H) [PMID 17145710]; NAA15 (Y2H) [PMID 17145710]; SEPTIN4 (Y2H) [PMID 17145710]; UCHL1 (Y2H) [PMID 17145710]